# Signaling by Netrin
Organism: Homo sapiens
Source: CellPhoneDB v5

Ligand -> receptor pairs (+ joins subunits):
- NTN1 -> DSCAM (ligand-receptor)
- NTN1 -> UNC5C (ligand-receptor)
- NTN1 -> DCC (ligand-receptor)
- NTN1 -> UNC5A (ligand-receptor)
- NTN1 -> UNC5B (ligand-receptor)
- NTN4 -> NTRK2 (ligand-receptor)
- NTN4 -> UNC5D (ligand-receptor)
- NTN4 -> UNC5B (ligand-receptor)

Ligand-side genes: NTN1 (Netrin-1); NTN4 (Netrin-4)
Receptor genes: DCC (Netrin receptor DCC); DSCAM (Cell adhesion molecule DSCAM); NTRK2 (BDNF/NT-3 growth factors receptor); UNC5A (Netrin receptor UNC5A); UNC5B (Netrin receptor UNC5B); UNC5C (Netrin receptor UNC5C); UNC5D (Netrin receptor UNC5D)